Relations of Homo sapiens CAMK1 in HumanCyc, through Pathway Commons
Pathway Commons derived these pairs by rule from the database's reactions. Any PMIDs belong to those reactions, and may not test the pair.

CAMK1 catalyses a step that follows the step catalysed by OGA [PMID 11788610].